Signalling family: IFN-I signalling
Organism: Mus musculus
Source: CellChatDB v2

Ligand -> receptor pairs (+ joins subunits):
1. Ifnb1 -> Ifnar1+Ifnar2 (secreted signaling; KEGG: mmu04060)
2. Ifnk -> Ifnar1+Ifnar2 (secreted signaling; KEGG: mmu04060)
3. Ifne -> Ifnar1+Ifnar2 (secreted signaling; KEGG: mmu04060)
4. Ifna11 -> Ifnar1+Ifnar2 (secreted signaling; KEGG: mmu04060)
5. Ifna1 -> Ifnar1+Ifnar2 (secreted signaling; KEGG: mmu04060)
6. Ifna2 -> Ifnar1+Ifnar2 (secreted signaling; KEGG: mmu04060)
7. Ifna4 -> Ifnar1+Ifnar2 (secreted signaling; KEGG: mmu04060)
8. Ifna5 -> Ifnar1+Ifnar2 (secreted signaling; KEGG: mmu04060)
9. Ifna6 -> Ifnar1+Ifnar2 (secreted signaling; KEGG: mmu04060)
10. Ifna7 -> Ifnar1+Ifnar2 (secreted signaling; KEGG: mmu04060)
11. Ifna9 -> Ifnar1+Ifnar2 (secreted signaling; KEGG: mmu04060)
12. Ifnab -> Ifnar1+Ifnar2 (secreted signaling; KEGG: mmu04060)
13. Ifna12 -> Ifnar1+Ifnar2 (secreted signaling; KEGG: mmu04060)
14. Ifna13 -> Ifnar1+Ifnar2 (secreted signaling; KEGG: mmu04060)
15. Ifna14 -> Ifnar1+Ifnar2 (secreted signaling; KEGG: mmu04060)
16. Ifna15 -> Ifnar1+Ifnar2 (secreted signaling; KEGG: mmu04060)

Ligand-side genes: Ifna1 (Interferon alpha-1); Ifna11 (Interferon alpha-11); Ifna12 (Interferon alpha-12); Ifna13 (Interferon alpha-13); Ifna14; Ifna15; Ifna2 (Interferon alpha-2); Ifna4 (Interferon alpha-4); Ifna5 (Interferon alpha-5); Ifna6 (Interferon alpha-6); Ifna7 (Interferon alpha-7); Ifna9 (Interferon alpha-9); Ifnab; Ifnb1 (Interferon beta); Ifne (Interferon epsilon); Ifnk (Interferon kappa)
Receptor genes: Ifnar1 (Interferon alpha/beta receptor 1); Ifnar2 (Interferon alpha/beta receptor 2)